2-hydroxy-dATP diphosphatase / coenzyme A diphosphatase
KEGG ortholog K27537
Symbol: PCD1
EC: 3.6.1.55, 3.6.1.77

Functional classification:
KEGG Orthology (KO) > Not Included in Pathway or Brite > Unclassified: metabolism > Enzymes with EC numbers
Enzymes > 3. Hydrolases > 3.6  Acting on acid anhydrides > 3.6.1  In phosphorus-containing anhydrides > 3.6.1.55  8-oxo-dGTP diphosphatase
Enzymes > 3. Hydrolases > 3.6  Acting on acid anhydrides > 3.6.1  In phosphorus-containing anhydrides > 3.6.1.77  coenzyme A diphosphatase

Genes in model organisms:
Saccharomyces cerevisiae (budding yeast): PCD1

Cross-references:
COG: COG0494
GO: 0106378 0010945

References:
Cartwright JL et al. The Saccharomyces cerevisiae PCD1 gene encodes a peroxisomal nudix hydrolase active toward coenzyme A and its derivatives. J Biol Chem 275:32925-30 (2000) PMID:10922370
Nunoshiba T et al. A novel Nudix hydrolase for oxidized purine nucleoside triphosphates encoded by ORFYLR151c (PCD1 gene) in Saccharomyces cerevisiae. Nucleic Acids Res 32:5339-48 (2004) PMID:15475388
